Abt1 (MGI:MGI:1353636)
Organism: Mus musculus
Type: Gene Ontology causal activity model

Annotated activities:
- Abt1 acts causally upstream of or within regulation of transcription by RNA polymerase II [PMID 10648625]
- Abt1 acts causally upstream of or within spinal cord motor neuron differentiation [PMID 19299493]
Other statements:
- Abt1 (part of transcription regulator complex) [PMID 10648625]